Curated model of A. baumannii ATCC 19606 (BioModels MODEL2406250008): Phenylalanine, tyrosine and tryptophan biosynthesis; rn00401 Novobiocin biosynthesis; rn01100 Metabolic pathways; rn01110 Biosynthesis of secondary metabolites; rn01230 Biosynthesis of amino acids
Organism: Acinetobacter baumannii ATCC 19606 = CIP 70.34 = JCM 6841
1 reaction and 1 gene.

1. Prephenate:NAD+ oxidoreductase(decarboxylating), EC 1.3.1.12
   Prephenate + NAD+ -> 3-(4-Hydroxyphenyl)pyruvate + CO2 + NADH + H+  (cytoplasm)
   Genes: PROKKA_02351